Reaction: NAD+ + Xylitol <-> NADH + H+ + Xylulose (SABIO-RK)

Homo sapiens: L-xylulose reductase (EC 1.1.1.10), DCXR (Q7Z4W1). Source: Molecular characterization of mammalian dicarbonyl/L-xylulose reductase and its localization in kidney (PMID 11882650).
  Xylitol + NAD+ => H+ + NADH + Xylulose; tissue kidney; recombinant; pH 7, 25 °C; concentration(Xylitol) 0.0001 M, Km(NAD+) 0.00085 M, kcat 1.5 s^-1, kcat/Km(NAD+) 1800 M^-1 s^-1
Mesocricetus auratus: L-xylulose reductase (EC 1.1.1.10), DCXR (Q91XV4). Source: Molecular characterization of mammalian dicarbonyl/L-xylulose reductase and its localization in kidney (PMID 11882650).
  NAD+ + Xylitol => H+ + Xylulose + NADH; tissue liver; recombinant; pH 7, 25 °C; Km(NAD+) 0.00091 M, concentration(Xylitol) 0.0001 M, kcat/Km(NAD+) 4.8e+04 M^-1 s^-1, kcat 44 s^-1
Mus musculus: L-xylulose reductase (EC 1.1.1.10), Dcxr (Q91X52). Source: Molecular characterization of mammalian dicarbonyl/L-xylulose reductase and its localization in kidney (PMID 11882650).
  NAD+ + Xylitol => Xylulose + H+ + NADH; tissue kidney; recombinant; pH 7, 25 °C; Km(NAD+) 0.00099 M, kcat 55 s^-1, kcat/Km(NAD+) 5.6e+04 M^-1 s^-1, concentration(Xylitol) 0.0001 M
Oryctolagus cuniculus: L-iditol 2-dehydrogenase (EC 1.1.1.14). Source: Effects of elevated glucose concentrations on the metabolism of the aortic wall (PMID 4640951).
  Xylitol + NAD+ => NADH + H+ + Xylulose; tissue aorta; pH 9.6, 30 °C; Km(Xylitol) 0.0002 M, concentration(NAD+) 0.003 M
Rattus norvegicus: L-xylulose reductase (EC 1.1.1.10), Dcxr (Q920P0). Source: Molecular characterization of mammalian dicarbonyl/L-xylulose reductase and its localization in kidney (PMID 11882650).
  NAD+ + Xylitol => H+ + Xylulose + NADH; tissue kidney; recombinant; pH 7, 25 °C; concentration(Xylitol) 0.0001 M, kcat 41 s^-1, Km(NAD+) 0.0015 M, kcat/Km(NAD+) 2.7e+04 M^-1 s^-1